VCAN (versican)
Signalling relations curated in SPIKE. Organism: Homo sapiens.

Upstream: TP53 activates (+) VCAN by transcription regulation [Riley 2008, PMID 18431400]
Interacts with: CCL21 (IP) [PMID 16713569]; FBLN2 (IP) [PMID 16713569]; FBLN1 (IP) [PMID 16713569]